Pathway: ubiquinone biosynthesis
Organism: Aeromonas salmonicida (strain A449)

Class: Cofactor biosynthesis

Member: 4-hydroxybenzoate octaprenyltransferase, gene ubiA (ASA_4208), UniProt A4STB5, EC 2.5.1.39
  all-trans-octaprenyl diphosphate + 4-hydroxybenzoate = 4-hydroxy-3-(all-trans-octaprenyl)benzoate + diphosphate [RHEA:27782]
  Cofactors: Mg(2+)
  Location: Cell inner membrane; Multi-pass membrane protein
  Evidence for the pathway: by sequence model
Member: Probable chorismate pyruvate-lyase, gene ubiC (ASA_4209), UniProt A4STB6, EC 4.1.3.40
  chorismate = 4-hydroxybenzoate + pyruvate [RHEA:16505]
  Location: Cytoplasm
  Function: Removes the pyruvyl group from chorismate, with concomitant aromatization of the ring, to provide 4-hydroxybenzoate (4HB) for the ubiquinone pathway.
  Evidence for the pathway: by sequence model
Member: 3-octaprenyl-4-hydroxybenzoate carboxy-lyase, gene ubiD (ASA_4291), UniProt A4STJ3, EC 4.1.1.98
  a 4-hydroxy-3-(all-trans-polyprenyl)benzoate + H(+) = a 2-(all-trans-polyprenyl)phenol + CO2 [RHEA:41680]
  Cofactors: prenylated FMN, Mn(2+)
  Location: Cell membrane; Peripheral membrane protein
  Function: Catalyzes the decarboxylation of 3-octaprenyl-4-hydroxy benzoate to 2-octaprenylphenol, an intermediate step in ubiquinone biosynthesis.
  Evidence for the pathway: by sequence model
Member: Ubiquinone biosynthesis O-methyltransferase, gene ubiG (ASA_1948), UniProt A4SM99, EC 2.1.1.222, 2.1.1.64
  a 3-demethylubiquinol + S-adenosyl-L-methionine = a ubiquinol + S-adenosyl-L-homocysteine + H(+) [RHEA:44380]
  a 3-(all-trans-polyprenyl)benzene-1,2-diol + S-adenosyl-L-methionine = a 2-methoxy-6-(all-trans-polyprenyl)phenol + S-adenosyl-L-homocysteine + H(+) [RHEA:31411]
  Evidence for the pathway: by sequence model
Regulator: Probable protein kinase UbiB, gene ubiB (ASA_4307), UniProt A4STK9, EC 2.7.-.-
  Location: Cell inner membrane; Multi-pass membrane protein
  Function: Is probably a protein kinase regulator of UbiI activity which is involved in aerobic coenzyme Q (ubiquinone) biosynthesis.
